XYLB (Homo sapiens): relations recorded in Comparative Toxicogenomics Database

XYLB is affected by (-)-epigallocatechin 3-gallate [PMID 22079256]; 17beta-estradiol [PMID 31614463]; 2,3,7,8-tetrachlorodibenzodioxine [PMID 21215274, 27913140]; N(alpha)-methyl-L-tryptophan [PMID 31054353]; aflatoxin B1 [PMID 30157460]; all-trans-retinoic acid [PMID 33167477]; benzo[a]pyrene [PMID 27901495, 32234424]; benzo[e]pyrene [PMID 30157460]; copper(II) sulfate [PMID 19549813]; cyclosporin A [PMID 27989131]; dicrotophos [PMID 28302478]; hydralazine [PMID 17183730]; hydrogen peroxide [PMID 18951874]; methapyrilene [PMID 30157460]; paracetamol [PMID 21420995, 22230336, 29067470]; potassium chromate [PMID 22079256]; silicon dioxide [PMID 25895662]; sunitinib [PMID 31533062]; temozolomide [PMID 31758290]; theophylline [PMID 18951874]; urethane [PMID 28818685]; valproic acid [PMID 17183730, 29154799].